# N-acetylputrescine:oxygen oxidoreductase(deaminating)(flavin-containing)
KEGG reaction R04025

[Equation]
N-Acetylputrescine + H2O + Oxygen <=> N4-Acetylaminobutanal + Ammonia + Hydrogen peroxide

[Compounds]
- H2O (C00001, H2O)
- Oxygen (C00007, O2)
- Ammonia (C00014, NH3)
- Hydrogen peroxide (C00027, H2O2)
- N-Acetylputrescine (C02714, C6H14N2O)
- N4-Acetylaminobutanal (C05936, C6H11NO2)

[Substrate-product pairs]
- N-Acetylputrescine / N4-Acetylaminobutanal (RC00062)
- Oxygen / Hydrogen peroxide (RC02755)

[Pathways]
- Arginine and proline metabolism (map00330)
- Metabolic pathways (map01100)

[Modules]
- GABA biosynthesis, eukaryotes, putrescine => GABA (M00135)

[Enzymes]
- monoamine oxidase (EC 1.4.3.4)

[Orthologs]
- monoamine oxidase (MAO, aofH, K00274): human MAOA, MAOB

[Cross-references]
- RHEA: 70286
